MNXR162900: Lipid body accumulation TAG(18:1(9Z)/16:0/16:0); plastid to cytosol

Reaction: Triacylglycerol (18:1(9Z)/16:0/16:0) [side 1] = Triacylglycerol (18:1(9Z)/16:0/16:0) [side 2]
Mass and charge balanced. Transport between compartments.
Compounds:
- Triacylglycerol (18:1(9Z)/16:0/16:0) (MNXM1094214; biggM:tag1819Z160160)

The same reaction in each source database:
- BiGG TAG_OLE_PALM_PALMt_h (Lipid body accumulation TAG(18:1(9Z)/16:0/16:0); plastid to cytosol): Triacylglycerol (18:1(9Z)/16:0/16:0) [cytosol] = Triacylglycerol (18:1(9Z)/16:0/16:0) [chloroplast]
